Pathway figure: Working model of cellular mechanisms giving rise to pLTF
Paper: Spinal Plasticity following Intermittent Hypoxia: Implications for Spinal Injury. Erica A. Dale-Nagle, et al. Ann N Y Acad Sci. ;1198:252-259. PMC3030965, F2
Text mining of the figure suggests these Homo sapiens genes: PRKD3, PRKCQ, PRKCI, BDNF, PRKCA, PRKCH, PRKCZ, EIF2AK3, PRKCG, NTRK2, PRKCB, PRKCE, PRKCD

Caption: Working model of cellular mechanisms giving rise to pLTF. Intermittent activation of serotonergic 5-HT2 receptors during hypoxic episodes activates protein kinase C (PKC). This, in turn, initiates new BDNF protein synthesis and increases NADPH oxidase (NOX) activity. After BDNF binds its high affinity receptor, TrkB, downstream signaling molecules include ERK MAP kinases. Although less clear, we suggest that ERK activity increases synaptic strength between descending respiratory pre-motor neurons and phrenic motor neurons, thereby expressing pLTF. Protein phosphatases (PP2A/5) normally constrain pLTF. However, ROS formation via NADPH oxidase activity inhibits these phosphatases and relieves their inhibitory constraint to pLTF. When this pathway is activated chronically, we propose that increased gene transcription occurs (i.e. in the cell nucleus), enhancing the expression of elements critical in this form of plasticity. For further detail, see ztext.340×241mm (600 × 600 DPI)
